Organism: Homo sapiens

Complexes listed under this subunit:
GSTM3 x2, [this subunit] x2 [PDB; PDB:3gtu]
[this subunit] x2 [PDB; PDB:1hnb, PDB:2c4j, PDB:2ab6, PDB:1xw5, PDB:5hwl, PDB:3gur, PDB:1hnc, PDB:1ykc]

Subunit: GSTM2